diphenyl phosphite
Danio rerio, Comparative Toxicogenomics Database, MeSH C507805

Interactions in context:
- diphenyl phosphite binds to and affects the activity of ESR1 protein (PMID 33049310)
- diphenyl phosphite binds to and results in increased activity of ESR2A protein (PMID 33049310)
- diphenyl phosphite binds to and results in increased activity of ESR2B protein (PMID 33049310)
- diphenyl phosphite binds to and results in decreased activity of THRB protein (PMID 33049310)
